A KEGG ortholog group

[Reactions catalysed]
L-Tryptophan + L-Phenylalanine <=> Cyclo(L-Trp-L-Phe) (R12413)

[Pathways]
Biosynthesis of various other secondary metabolites (map00997)
Metabolic pathways (map01100)
Biosynthesis of secondary metabolites (map01110)

[Modules]
Ditryptophenaline biosynthesis, tryptophan + phenylalanine => ditryptophenaline (M00891)

Name of this ortholog: ditryptophenaline biosynthesis nonribosomal peptide synthase
KEGG ortholog K23646
Symbol: DTPA
EC: 6.3.2.-

[Cross-references]
COG: COG1020 COG0236

[References]
Saruwatari T et al. Cytochrome P450 as dimerization catalyst in diketopiperazine alkaloid biosynthesis. Chembiochem 15:656-9 (2014) doi:10.1002/cbic.201300751
